MNXR151716: L-methionine:thioredoxin-disulfide S-oxidoreductase [L-methionine (R)-S-oxide-forming]

Reaction: L-methionine (R)-S-oxide (MNXM2245) + Thioredoxin (MNXM741334) = Thioredoxin disulfide (MNXM729077) + L-methionine (MNXM738804) + H2O (WATER)
Mass and charge balanced.
EC numbers: 1.8.4.14 (L-methionine (R)-S-oxide reductase)

The same reaction in each source database:
- KEGG R07608 (L-methionine:thioredoxin-disulfide S-oxidoreductase [L-methionine (R)-S-oxide-forming]): L-Methionine + Thioredoxin disulfide + H2O <=> L-Methionine (R)-S-oxide + Thioredoxin
